SEED subsystem: CBSS-281090.3.peg.464

Functional roles, each with the reactions it catalyses.

Quinate/shikimate 5-dehydrogenase I delta (EC 1.1.1.25)
  NADP + Shikimate <=> NADPH + H+ + 3-Dehydroshikimate (rxn01740)
Shikimate 5-dehydrogenase (EC 1.1.1.25)
  NADP + Shikimate <=> NADPH + H+ + 3-Dehydroshikimate (rxn01740)
Shikimate 5-dehydrogenase I alpha (EC 1.1.1.25)
  NADP + Shikimate <=> NADPH + H+ + 3-Dehydroshikimate (rxn01740)
Alanyl-tRNA synthetase (EC 6.1.1.7)
  (nothing) <=> Protein biosynthesis (rxn13782)

Class: Clustering-based subsystems